# 4,4-Difluoro-17beta-hydroxyandrost-5-en-3-one propionate
KEGG compound C15112

Properties
* Formula: C22H30F2O3
* Exact mass: 380.2163
* Mol weight: 380.4686

Cross-references
* PubChem: 17396109
* ChEBI: 79631
* NIKKAJI: J2.793.019K
